Organism: Homo sapiens

Complexes listed under this subunit:
1. [this subunit] x2 [PDB; PDB:5ha6]

Subunit: ERVW-1